Uncharacterized transporter ygaY (ygaY, Z3982, UniProt Q8X4V6)

Organism: Escherichia coli K-12 MG1655
Location: Cell inner membrane; Multi-pass membrane protein (Potential)
General function: Involved in transmembrane transport
Specific function: Specific function unknown

Gene Ontology:
Process: establishment of localization; transmembrane transport; transport

References:
PMID 11258796, PMID 11206551